Clinical pathway of intervention for low-density lipoprotein cholesterol (LDL-C) in acute coronary syndrome
Clinical Trial on the Usefulness of an Intensive Low-Density Lipoprotein Cholesterol Treatment and Familial Hypercholesterolemia Screening Clinical Pathway for Acute Coronary Syndrome: The Hokuriku-plus Acute Coronary Syndrome Registry Study　― Rationale and Study Design ―. Hayato Tada, et al. Circ Rep. 2026 Jan 24;8(3). PMC12971203, F2

Proposed clinical pathway of intervention for low-density lipoprotein cholesterol (LDL-C) in patients with acute coronary syndrome
